# Brazikumab (USAN/INN)
KEGG drug D10912

Properties:
- Type: Peptide Monoclonal antibody
- Sequence: (Heavy chain) QVQLVESGGG VVQPGRSLRL SCAASGFTFS SYGMHWVRQA PGKGLEWVAV IWYDGSNEYY ADSVKGRFTI SRDNSKNTLY LQMNSLRAED TAVYYCARDR GYTSSWYPDA FDIWGQGTMV TVSSASTKGP SVFPLAPCSR STSESTAALG CLVKDYFPEP VTVSWNSGAL TSGVHTFPAV LQSSGLYSLS SVVTVPSSNF GTQTYTCNVD HKPSNTKVDK TVERKCCVEC PPCPAPPVAG PSVFLFPPKP KDTLMISRTP EVTCVVVDVS HEDPEVQFNW YVDGVEVHNA KTKPREEQFN STFRVVSVLT VVHQDWLNGK EYKCKVSNKG LPAPIEKTIS KTKGQPREPQ VYTLPPSREE MTKNQVSLTC LVKGFYPSDI AVEWESNGQP ENNYKTTPPM LDSDGSFFLY SKLTVDKSRW QQGNVFSCSV MHEALHNHYT QKSLSLSPGK (Light chain) QSVLTQPPSV SGAPGQRVTI SCTGSSSNTG AGYDVHWYQQ VPGTAPKLLI YGSGNRPSGV PDRFSGSKSG TSASLAITGL QAEDEADYYC QSYDSSLSGW VFGGGTRLTV LGQPKAAPSV TLFPPSSEEL QANKATLVCL ISDFYPGAVT VAWKADSSPV KAGVETTTPS KQSNNKYAAS SYLSLTPEQW KSHRSYSCQV THEGSTVEKT VAPTECS (Disulfide bridge: H22-H96, H138-L216, H151-H207, H226-H'226, H227-H'227, H230-H'230, H233-H'233, H264-H324, H370-H428, H'22-H'96, H'151-H'207, H'370-H'428, L22-L90, L139-L198, L'22-L'90, L'139-L'198)

Efficacy:
- Anti-inflammatory, Anti-IL-23 antibody

Targets:
- IL23A

Pathways of the targets:
- Cytokine-cytokine receptor interaction (hsa04060)

Class:
- Immunological agent
- DG02019  Interleukin inhibitor

Classification:
- Drug groups > Immunological agent > DG02019  Interleukin inhibitor
- Target-based classification of drugs > Cytokines and receptors > Cytokines > Interleukins > IL23A

Comment:
- Treatment of Crohn's disease

Cross-references:
- CAS: 1610353-18-8
- PubChem: 342581769
